Organism: Ligilactobacillus salivarius (strain UCC118) (Lactobacillus salivarius)

Member: Fructose-1,6-bisphosphatase class 3, gene fbp (LSL_1903), UniProt Q1WQZ0, EC 3.1.3.11
  beta-D-fructose 1,6-bisphosphate + H2O = beta-D-fructose 6-phosphate + phosphate [RHEA:11064]
  Cofactors: Mn(2+)
  Evidence for the pathway: by sequence model
Member: Glucose-6-phosphate isomerase, gene pgi (LSL_0464), UniProt Q1WUR2, EC 5.3.1.9
  alpha-D-glucose 6-phosphate = beta-D-fructose 6-phosphate [RHEA:11816]
  Location: Cytoplasm
  Evidence for the pathway: by sequence model
Member: Triosephosphate isomerase, gene tpiA (LSL_1164), UniProt Q1WSX9, EC 5.3.1.1
  D-glyceraldehyde 3-phosphate = dihydroxyacetone phosphate [RHEA:18585]
  Location: Cytoplasm
  Function: Involved in the gluconeogenesis. Catalyzes stereospecifically the conversion of dihydroxyacetone phosphate (DHAP) to D-glyceraldehyde-3-phosphate (G3P).
  Evidence for the pathway: by sequence model

Pathway: gluconeogenesis (carbohydrate biosynthesis) in Ligilactobacillus salivarius (strain UCC118) (Lactobacillus salivarius).
